A compound

Properties:
  Formula: C26H43NO5
  Exact mass: 449.3141
  Mol weight: 449.62

Reactions:
  this compound + H2O <=> Deoxycholic acid + Glycine (R04486, EC 3.5.1.24)

Classification:
  Lipids > ST  Sterol lipids > ST04 Bile acids and derivatives > ST0402 C26 bile acids, alcohols, and derivatives
  Lipids > ST  Sterol lipids > ST05 Steroid conjugates > ST0503 Glycine conjugates

Name of this compound: Glycodeoxycholate
KEGG compound C05464
Also called: Glycodeoxycholic acid; 3alpha,12alpha-Dihydroxy-5beta-cholan-24-oylglycine

Cross-references:
  CAS: 360-65-6
  PubChem: 7824
  ChEBI: 27471
  LIPIDMAPS: LMST05030006
  KNApSAcK: C00030411
  J-GLOBAL: J14.409F
